L-arginine biosynthesis in Desulforamulus reducens (strain ATCC BAA-1160 / DSM 100696 / MI-1) (Desulfotomaculum reducens)

Class: Amino-acid biosynthesis

Regulator: Arginine repressor, gene argR (Dred_1083), UniProt A4J3G5
  Location: Cytoplasm
  Function: Regulates arginine biosynthesis genes.

Sub-pathway: L-arginine from L-ornithine and carbamoyl phosphate
Step 2 of 3: Argininosuccinate synthase, gene argG (Dred_0277), UniProt A4J173, EC 6.3.4.5
  L-citrulline + L-aspartate + ATP = 2-(N(omega)-L-arginino)succinate + AMP + diphosphate + H(+) [RHEA:10932]
  Location: Cytoplasm
  Evidence for the pathway: by sequence model
Step 3 of 3: Argininosuccinate lyase, gene argH (Dred_0278), UniProt A4J174, EC 4.3.2.1
  2-(N(omega)-L-arginino)succinate = fumarate + L-arginine [RHEA:24020]
  Location: Cytoplasm
  Evidence for the pathway: by sequence model

Sub-pathway: N(2)-acetyl-L-ornithine from L-glutamate
Step 2 of 4: Acetylglutamate kinase, gene argB (Dred_0273), UniProt A4J169, EC 2.7.2.8
  N-acetyl-L-glutamate + ATP = N-acetyl-L-glutamyl 5-phosphate + ADP [RHEA:14629]
  Location: Cytoplasm
  Function: Catalyzes the ATP-dependent phosphorylation of N-acetyl-L-glutamate.
  Evidence for the pathway: by sequence model
Step 3 of 4: N-acetyl-gamma-glutamyl-phosphate reductase, gene argC (Dred_0271), UniProt A4J167, EC 1.2.1.38
  N-acetyl-L-glutamate 5-semialdehyde + phosphate + NADP(+) = N-acetyl-L-glutamyl 5-phosphate + NADPH + H(+) [RHEA:21588]
  Location: Cytoplasm
  Function: Catalyzes the NADPH-dependent reduction of N-acetyl-5-glutamyl phosphate to yield N-acetyl-L-glutamate 5-semialdehyde.
  Evidence for the pathway: by sequence model
